Gene networks
A powerful score-based statistical test for group difference in weighted biological networks. Jiadong Ji, et al. BMC Bioinformatics. 2016;17:86. PMC4751708, Fig. 2

Gene networks. a Gene interaction network of leprosy. b Subnetwork of PI3K-AKTsignaling pathway. c Subnetwork of Notch signaling pathway

Possible Homo sapiens genes, matched automatically to the figure's text: RIPK2, KRAS, PDPK1, TP53, IFNG, CARD9, PIK3CA, MDM2, CARD6, NUMB, SNW1, DTX3, CREBBP, DVL2, HES1, RBPJ, DLL3, PTCRA, PSENEN, NCOR2, ADAM17
